Automatic matches of the figure's words to Homo sapiens gene names (unchecked): CLDN1, MMP2, ZEB1

Caption: In transformed liver cells, CLDN1 over-expression activates the c-Abl-PKC pathway to increase cellular migration and invasion via MMP2 activation[] as well as the c-Abl-Ras-Raf-ERK pathway to promote EMT via the transcription factors Slug and Zeb1[].
Paper: Tight junction proteins in gastrointestinal and liver disease. Mirjam B. Zeisel, et al. Gut. ;68(3):547-561. PMC6453741, F4
Pathway figure: Functional role of CLDN1 in signal transduction and EMT in liver disease
